L-methionine biosynthesis via de novo pathway in Shewanella halifaxensis (strain HAW-EB4)

Class: Amino-acid biosynthesis

Sub-pathway: O-succinyl-L-homoserine from L-homoserine
Step 1 of 1: Homoserine O-succinyltransferase, gene metAS (Shal_2884), UniProt B0TMS3, EC 2.3.1.46
  L-homoserine + succinyl-CoA = O-succinyl-L-homoserine + CoA [RHEA:22008]
  Location: Cytoplasm
  Evidence for the pathway: by sequence model
